1,2-di-(5Z,8Z,11Z,14Z)-eicosatetraenoyl-sn-glycero-3-phosphate (cpd40811) in ModelSEED biochemistry

formula C43H67O8P, charge -2; SMILES CCCCC/C=C\C/C=C\C/C=C\C/C=C\CCCC(=O)OC[C@H](COP(=O)([O-])[O-])OC(=O)CCC/C=C\C/C=C\C/C=C\C/C=C\CCCCC; InChIKey GDYHKPCXCBYUMI-UUSMYCRBSA-L

Synonyms: (2R)-2,3-bis[(5Z,8Z,11Z,14Z)-icosa-5,8,11,14-tetraenoyloxy]propyl phosphate; 1,2-di(5Z,8Z,11Z,14Z)-icosatetraenoyl-sn-glycero-3-phosphate(2-); PA 20:4(omega-6)/20:4(omega-6)(2-)

ChEBI 77126

Formed in:
- ATP + 1,2-di-(5Z,8Z,11Z,14Z)-eicosatetraenoyl-sn-glycerol <=> ADP + H+ + 1,2-di-(5Z,8Z,11Z,14Z)-eicosatetraenoyl-sn-glycero-3-phosphate (rxn51154)
Consumed in:
- H2O + 1,2-di-(5Z,8Z,11Z,14Z)-eicosatetraenoyl-sn-glycero-3-phosphate => Phosphate + 1,2-di-(5Z,8Z,11Z,14Z)-eicosatetraenoyl-sn-glycerol (rxn51687)
- CTP + H+ + 1,2-di-(5Z,8Z,11Z,14Z)-eicosatetraenoyl-sn-glycero-3-phosphate <=> PPi + 1,2-di-(5Z,8Z,11Z,14Z-eicosatetraenoyl)-sn-glycero-3-cytidine-5'-diphosphate (rxn52132)